Organism: Homo sapiens

Ligands in cell-cell communication lists:
FAT4 (Protocadherin Fat 4): listed by Baccin 2019 (via LIANA), CellTalkDB, Cellinker (via LIANA), ConnectomeDB2025, EMBRACE (via LIANA), LIANA consensus, LRdb, NicheNet v1, NicheNet v2, OmniPath ligrecextra, Ramilowski 2015, connectomeDB2020, iTALK; secreted ligand; literature supported; predicted; PMID 24056717, 21303848, 28826487, 36797229

Receptor: DCHS1
Protein name: Protocadherin-16